Type: protein
Organism: Homo sapiens

Curated causal relations that act on it:
CASK (Peripheral plasma membrane protein CASK) up-regulates [this protein] by binding.
  Evidence (PMID 10749215; Chlorocebus aethiops, COS-7 cell): Here we report that, through its guanylate kinase domain, CASK interacts with Tbr-1, a T-box transcription factor that is involved in forebrain development. CASK enters the nucleus and binds to a specific DNA sequence (the T-element) in a complex with Tbr-1. CASK acts as a coactivator of Tbr-1 to induce transcription of T-element containing genes, including reelin, a gene that is essential for cerebrocortical development.

Regulated entity: TBR1
Identifier: Q16650
Protein name: T-box brain protein 1